Histidine Metabolism in Pseudomonas putida KT2440
Subsystem of iJN746, a genome-scale metabolic model of Pseudomonas putida KT2440. It holds 15 reactions and 16 genes.

1. ATP phosphoribosyltransferase, EC 2.4.2.17
   ATP + 5-Phospho-alpha-D-ribose 1-diphosphate ⇌ Diphosphate + 1-(5-Phosphoribosyl)-ATP  (cytosol)
   Genes: hisG [PP_0965]

2. Phosphoribosyl-ATP pyrophosphatase, EC 3.6.1.31
   H2O + 1-(5-Phosphoribosyl)-ATP → H+ + Diphosphate + 1-(5-Phosphoribosyl)-AMP  (cytosol)
   Genes: hisE [PP_5015]

3. Phosphoribosyl-AMP cyclohydrolase, EC 3.5.4.19
   H2O + 1-(5-Phosphoribosyl)-AMP → 1-(5-Phosphoribosyl)-5-[(5-phosphoribosylamino)methylideneamino]imidazole-4-carboxamide  (cytosol)
   Genes: hisI [PP_5014]

4. 1-(5-phosphoribosyl)-5-[(5-phosphoribosylamino)methylideneamino)imidazole-4-carboxamide isomerase, EC 5.3.1.16
   1-(5-Phosphoribosyl)-5-[(5-phosphoribosylamino)methylideneamino]imidazole-4-carboxamide → 5-[(5-phospho-1-deoxyribulos-1-ylamino)methylideneamino]-1-(5-phosphoribosyl)imidazole-4-carboxamide  (cytosol)
   Genes: hisA [PP_0292]

5. Imidazole-glycerol-3-phosphate synthase, EC 4.1.3.-, 2.4.2.-
   L-Glutamine + 5-[(5-phospho-1-deoxyribulos-1-ylamino)methylideneamino]-1-(5-phosphoribosyl)imidazole-4-carboxamide → 5-Amino-1-(5-Phospho-D-ribosyl)imidazole-4-carboxamide + D-erythro-1-(Imidazol-4-yl)glycerol 3-phosphate + L-Glutamate + H+  (cytosol)
   Genes: hisF [PP_0293] and hisH [PP_0290]

6. Imidazoleglycerol-phosphate dehydratase, EC 4.2.1.19
   D-erythro-1-(Imidazol-4-yl)glycerol 3-phosphate → H2O + 3-(Imidazol-4-yl)-2-oxopropyl phosphate  (cytosol)
   Genes: hisB [PP_0289]

7. Histidinol-phosphate transaminase, EC 2.6.1.9
   L-Glutamate + 3-(Imidazol-4-yl)-2-oxopropyl phosphate ⇌ 2-Oxoglutarate + L-Histidinol phosphate  (cytosol)
   Genes: hisC [PP_0967]

8. Histidinol-phosphatase, EC 3.1.3.15
   H2O + L-Histidinol phosphate → L-Histidinol + Phosphate  (cytosol)
   Genes: PP_0059

9. Histidinol dehydrogenase, EC 1.1.1.23
   H2O + L-Histidinol + 2 Nicotinamide adenine dinucleotide → 3 H+ + L-Histidine + 2 Nicotinamide adenine dinucleotide - reduced  (cytosol)
   Genes: hisD [PP_0966]

10. Histidase r, EC 4.3.1.3
   L-Histidine → Ammonium + Urocanate  (cytosol)
   Genes: hutH [PP_5032]

11. Urocanase, EC 4.2.1.49
   H2O + Urocanate → 4-Imidazolone-5-propanoate  (cytosol)
   Genes: hutU [PP_5033]

12. Imidazolonepropionase, EC 3.5.2.7
   4-Imidazolone-5-propanoate + H2O → N-Formimidoyl-L-glutamate + H+  (cytosol)
   Genes: hutI [PP_5030]

13. FORGLUIH, EC 3.5.3.13
   N-Formimidoyl-L-glutamate + H2O + 2 H+ → N-Formyl-L-glutamate + Ammonia  (cytosol)
   Genes: PP_5036

14. N-Formyl-L-glutamate amidohydrolase, EC 3.5.1.68
   N-Formyl-L-glutamate + H2O → Formate + L-Glutamate + 2 H+  (cytosol)
   Genes: hutG [PP_5029]

15. Histidyl-tRNA synthetase, EC 6.1.1.21
   ATP + L-Histidine + TRNA(His) → AMP + L-Histidyl-tRNA(His) + Diphosphate  (cytosol)
   Genes: hisS [PP_0854]

Genes: hisG, PP_5036, hisF, hisH, hisB, hutH, hisD, PP_0059, hisS, hutI, hisC, hutG, hisI, hisE, hisA, hutU